# BirA regulon

Organism: Paenibacillus sp. JDR-2
Source: RegPrecise 3
Regulator type: Transcription factor
Regulation mode: repressor
Size: 7 genes in 2 operons
Method: comparative genomics reconstruction; positions are relative to the first gene's start codon

Regulated operons:
Operon bioA-bioD-bioB-bioF-bioH-bioC
  Site: TTGTTAAC-(18)-GTTAACAA at 40 (score 8.8)
  bioA (Pjdr2_1461): Adenosylmethionine-8-amino-7-oxononanoate aminotransferase (EC 2.6.1.62)
  bioD (Pjdr2_1462): Dethiobiotin synthetase (EC 6.3.3.3)
  bioB (Pjdr2_1463): Biotin synthase (EC 2.8.1.6)
  bioF (Pjdr2_1464): 8-amino-7-oxononanoate synthase (EC 2.3.1.47)
  bioH (Pjdr2_1465): Biotin synthesis protein bioH
  bioC (Pjdr2_1466): SAM-dependent methyltransferase
Operon bioY2
  Site: TTGTTAAC-(18)-GTTAACAt at -158 (score 8.8)
  bioY2 (Pjdr2_3366): Substrate-specific component BioY of biotin ECF transporter

Biological process: Biotin biosynthesis
Effector: Biotin
Regulator family: BirA
Regulator locus tag: Pjdr2_2444
Regulog: BirA - Bacillales
